Type: protein
Organism: Homo sapiens

Curated causal relations that act on it:
WDHD1 (WD repeat and HMG-box DNA-binding protein 1) up-regulates the activity of [this protein] by binding.
  Evidence (PMID 26082189; Homo sapiens, HCT-116 cell): And-1 is phosphorylated at T826 by ATR following replication stress, and this phosphorylation is required for And-1 to accumulate at the damage sites, where And-1 promotes the interaction between [this protein] and Chk1, thereby stimulating efficient Chk1 activation by ATR. Significantly, And-1 binds directly to ssDNA and facilitates the association of [this protein] with ssDNA.

USP20 (Ubiquitin carboxyl-terminal hydrolase 20) stabilizes [this protein] by deubiquitination.
  Evidence (PMID 25355518; Homo sapiens, HEK-293 cell): USP20 deubiquitinates and stabilizes [this protein].

CDC7 (Cell division cycle 7-related protein kinase) up-regulates the activity of [this protein] by phosphorylation.
  Evidence (PMID 27401717; Homo sapiens): Cdc7 phosphorylates [this protein] in a manner dependent on AP and inhibits N–C interaction. Thus, Cdc7-ASK may activate DNA and PCNA bindings of [this protein] through AP-mediated phosphorylation.

CHEK1 (Serine/threonine-protein kinase Chk1) up-regulates [this protein] by phosphorylation at Thr916 (DELLDLCtGKFTSQA).
  Evidence (PMID 16963448; Homo sapiens): We found that thr-916 on [this protein] is phosphorylated by chk1, suggesting that chk1 regulates [this protein] during checkpoint response.

PI4K2A (Phosphatidylinositol 4-kinase type 2-alpha) down-regulates [this protein] by phosphorylation at Ser984 (ALALCSGsFPTDKEE).
  Evidence (PMID 18082599; Homo sapiens): These results indicate that plx1 phosphorylates [this protein] on s934, which is relatively close to the plx1-docking site at t906. Human [this protein] also contains a serine at position 984 in a homologous sequence

PLK1 (Serine/threonine-protein kinase PLK1) down-regulates [this protein] by phosphorylation at Ser30 (EADSPSDsGQGSYET).
  Evidence (PMID 16885021; Homo sapiens): We show that [this protein], an adaptor protein required for chk1 activation, becomes degraded at the onset of mitosis. [this protein] degradation was triggered by its interaction with, and ubiquitylation by, the scfbtrcp ubiquitin ligase. This interaction was phosphorylation dependent and required the activity of the plk1 kinase
  Evidence (PMID 16885022; Homo sapiens): We show that [this protein], an adaptor protein required for chk1 activation, becomes degraded at the onset of mitosis. [this protein] degradation was triggered by its interaction with, and ubiquitylation by, the scfbtrcp ubiquitin ligase. This interaction was phosphorylation dependent and required the activity of the plk1 kinase

APC-c (complex: CDC27, CDC16, CDC26, ANAPC13, ANAPC1, ANAPC11, CDC23, ANAPC7, ANAPC5, ANAPC4, ANAPC2, ANAPC10) destabilizes [this protein] by ubiquitination.
  Evidence (PMID 18662541): [this protein] Is Degraded in G0 and G1 via the APC/CCdh1 Ubiquitin Ligase

FBXW11 (F-box/WD repeat-containing protein 11) down-regulates [this protein] by ubiquitination.
  Evidence (PMID 16885021; Homo sapiens): [this protein] degradation was triggered by its interaction with, and ubiquitylation by, the scfbetatrcp ubiquitin ligase.

Regulated entity: CLSPN
Identifier: Q9HAW4
Protein name: Claspin